UIMCI-BRCA1-BARD1 (UIMCI-BRCA1-BARD1-BRCC3)
Signalling relations curated in SPIKE. Organism: Homo sapiens.
RECREUITED TO DSB

- Complex with members: BRCC3, UIMC1, BARD1, BRCA1, ABRAXAS1
- Upstream: Gamma H2AX - MDC1 activates (+) UIMCI-BRCA1-BARD1 by physical interaction, acting on BRCA1 [Greenberg 2008, PMID 18369654]